d‐Pinitol promotes tau dephosphorylation through a cyclin‐dependent kinase 5 regulation mechanism: A new potential approach for tauopathies?
d‐Pinitol promotes tau dephosphorylation through a cyclin‐dependent kinase 5 regulation mechanism: A new potential approach for tauopathies?. Dina Medina‐Vera, et al. Br J Pharmacol. 2022 Oct;179(19):4655-4672. PMC9544772, F1

(a) Chemical structure of d‐pinitol (DPIN, C7H14O6) and d‐chiro‐inositol: its 3‐O‐methyl form obtained by acid hydrolysis in the stomach. (b) Schematic diagram depicting the signalling of the protein kinase B (Akt) pathway via insulin receptor substrate 1 (IRS‐1). Physiological growth factors, such as insulin, bind to its tyrosine kinase‐like receptor (RTK) in the cell membrane. An insulin‐receptor complex is formed, and this causes a conformational change in the receptor itself. The two intracellular domains phosphorylate each other by modifying their kinase activity and, therefore, the affinity of the two domains to other substrates. The adapter IRS‐1 bind now the phosphorylated receptor. The p85 regulatory domain of the Phosphatidylinositol‐3‐kinase (PI3K) (p85‐PI3K) binds the phosphorylated domains of IRS‐1, activating PI3K leading to phosphorylated Akt. Then, Akt inhibits by phosphorylation the glycogen synthase kinase‐3 beta (GSK‐3β). When inactive, GSK‐3β is not able to phosphorylate, and this activates the enzyme glycogen synthase (GS). Also, the inhibition of the kinase GSK‐3β will contribute to the reduction of phosphorylation on tau protein, decreasing the hyperphosphorylation and therefore the aggregation of tau. Akt also activates by phosphorylation the mammalian target of rapamycin (mTOR) to increase protein synthesis. Additionally, mTOR inhibits autophagy by several mechanisms. (c) Schematic representation of tau phosphorylation due to the disfunction of the Akt‐GSK‐3β pathway. In physiological conditions, Akt is phosphorylated and, therefore activated. This is known to result in the inactivation of GSK‐3β through its phosphorylation at S9. However, in a pathological condition, such as brain insulin resistance, Akt activates the kinase GSK‐3β, which in turn, phosphorylates tau in proline‐rich region. When tau protein is hyperphosphorylated (i), it dissociates from the microtubule (ii) and forms insoluble aggregates called neurofibrillary tangles (NFTs) in neurons and glial cells (iii). Both the destabilization of the microtubule and the aggregation of NFTs could lead to cell apoptosis. The domain structure of the longest isoform of human tau is shown below. It differs from other isoforms in the presence or absence of two N‐terminal domains (encoded by exons E2 and E3) and one of the repeats in the microtubule binding domain (R2 encoded by exon E10). The projection domain includes an acidic and a proline‐rich region, and interacts with cytoskeletal elements and neural plasma membrane. This N‐terminal part is also involved in signal transduction pathways by interacting with proteins such as the cyclin‐dependent kinase 5 (CDK5). The C‐terminal microtubules binding domain, is where tau binds microtubules through repetitive regions, regulating the rate of microtubules polymerization, and also binding with other functional proteins such as protein phosphatase 2A (PP2A). We used the AT8 antibody that recognizes phosphorylated tau in S202 and T205 epitopes; the AT100, recognizing phosphorylated tau in S214 and T212 epitopes; and the E7G5W, recognizing phosphorylated tau in S235 and T231 epitopes.
